Organism: Homo sapiens
Source: CollecTRI2
Regulator class: candidate transcription cofactor
Content: signed links from curated resources and from text mining of abstracts (ExTRI2); counts in brackets are statements of an increase or a decrease

Activated targets (18):
- CLOCK (clock circadian regulator): ExTRI2; PMID 32638047
- KPNA2 (karyopherin subunit alpha 2): ExTRI2; PMID 37466313
- CCND1 (cyclin D1): ExTRI2; PMID 25120766
- CDKN2A (cyclin dependent kinase inhibitor 2A): ExTRI2; PMID 37627511
- ITGB1 (integrin subunit beta 1): ExTRI2 (2 up, 0 down); PMID 34098071
- CCR4 (C-C motif chemokine receptor 4): ExTRI2 (3 up, 0 down); PMID 35222362
- CD274 (CD274 molecule): ExTRI2; PMID 30709380
- EPAS1 (endothelial PAS domain protein 1): ExTRI2; PMID 36410688
- AR (androgen receptor): ExTRI2 (2 up, 0 down); PMID 34323404
- YTHDF2 (YTH N6-methyladenosine RNA binding protein F2): ExTRI2; PMID 34098071
- EZH2 (enhancer of zeste 2 polycomb repressive complex 2 subunit): ExTRI2; PMID 34564701
- HMOX1 (heme oxygenase 1): ExTRI2; PMID 27259240
- ABCA1 (ATP binding cassette subfamily A member 1): ExTRI2; PMID 26654953
- HNF4A (hepatocyte nuclear factor 4 alpha): ExTRI2; PMID 26640654
- PVT1 (Pvt1 oncogene): ExTRI2; PMID 34564701
- FAS (Fas cell surface death receptor): ExTRI2 (4 up, 0 down); PMID 29163803
- NOX5 (NADPH oxidase 5): ExTRI2 (3 up, 0 down); PMID 31565149
- PPARGC1A (PPARG coactivator 1 alpha): ExTRI2; PMID 26640654

Repressed targets (9):
- BCL2L12 (BCL2 like 12): ExTRI2 (2 up, 1 down); PMID 29621521
- CDKN1A (cyclin dependent kinase inhibitor 1A): ExTRI2; PMID 31290578
- CXCL8 (C-X-C motif chemokine ligand 8): ExTRI2; PMID 33244226
- IFNG (interferon gamma): ExTRI2; PMID 33244226
- IGF1R (insulin like growth factor 1 receptor): ExTRI2 (0 up, 2 down); PMID 32371878
- IL6 (interleukin 6): ExTRI2; PMID 33244226
- SASH1 (SAM and SH3 domain containing 1): ExTRI2; PMID 37794134
- TLR4 (toll like receptor 4): ExTRI2; PMID 33244226
- TNF (tumor necrosis factor): ExTRI2; PMID 33244226

Targets with no sign in the literature, given a positive sign by the database's default rules (11):
- ACE2 (angiotensin converting enzyme 2): ExTRI2; PMID 32526012, 32511627
- CAV1 (caveolin 1): ExTRI2; PMID 24690998
- CCNB1 (cyclin B1): ExTRI2; PMID 25120766
- MAT1A (methionine adenosyltransferase 1A): ExTRI2; PMID 16612003
- PGAM1 (phosphoglycerate mutase 1): ExTRI2; PMID 35835856
- RSAD2 (radical S-adenosyl methionine domain containing 2): ExTRI2; PMID 31812350
- SMARCA4 (SWI/SNF related BAF chromatin remodeling complex subunit ATPase 4): ExTRI2; PMID 28666361
- UBE2H (ubiquitin conjugating enzyme E2 H): ExTRI2; PMID 37538397
- UBE2S (ubiquitin conjugating enzyme E2 S): ExTRI2; PMID 37538397
- VEGFA (vascular endothelial growth factor A): ExTRI2; PMID 36410688
- ZBTB16 (zinc finger and BTB domain containing 16): ExTRI2; PMID 25865065

Regulator: HAT1 (histone acetyltransferase 1)
